The Selenoprotein P Receptor (SelP-Receptor) Family (TC 9.B.87)
============================================================

Transporter Classification Database family. Class 9: Incompletely Characterized Transport Systems; subclass 9.B: Putative transport proteins. Superfamily: Receptor Ankyrin Repeat Domain-containing (Ank) Superfamily.

Selenoprotein P (SelP) contains most of the selenium in blood plasma, and it is utilized by the kidney, brain and testis as a selenium source for selenoprotein synthesis. Apolipoprotein E receptor-2 (ApoER2) is required for SelP uptake by the testis, and deletion of ApoER2 reduces testis and brain, but not kidney, selenium levels. Neither the C-terminal selenocysteine-rich domain of SelP nor ApoER2 were required for SelP uptake by proximal tubules. SelP binds megalin, a lipoprotein receptor localized to the proximal tubule epithelium. Proximal tubules don't take up SelP in megalin null mice. Thus, kidney selenium homeostasis is mediated by a megalin-dependent SelP uptake pathway in the proximal tubule (Olson et al., 2008) that may use an endocytic mechanism (Thévenod, 2010).

Homologues of SelP receptors function in various capacities including regulation of ion transporters. Therefore, this family could be assigned to TC subclass 8.A. For example, KRP4 (TC# 9.B.87.1.24) is involved in the formation of neuromuscular junctions, and in the regluation of acetyl choline receptors (Koppel et al. 2019). However, it is retained in family 9.B.87 because several family members appear to function in other capacities, an observation consistent with the tremendous variation in protein size and domain composition of the proteins assigned to this family. Crumbs (Crb) (TC# 9.B.87.1.11) maintains apical polarity and inhibits γ-secretase cleavage of APP. It contributes to the organization of zonula adherens, epithelial morphogenesis, and tissue growth (Bachmann et al. 2001). Loss or mislocalisation of Crb is often associated with disruption of apicobasal cell polarity. crb mRNA is also apically enriched in epithelial cells, and it accumulates in the oocyte of developing egg chambers (Bhagavatula and Knust 2021).

Members of this family, such as 9.B.87.1.38 (low density lipoprotein receptor) have many short (~35 aas) regions with about 5 cysteine residues in each repeat. These repeats are found in entry 8.A.131.1.16 between residues 73 snf 207, but there are more than 30 such repeats in 9.B.87.1.38. However, the presence of this short sequence in TC Family 9.B.87 does not qualify this family as a member of the MACPF superfamily.